Reaction: GDP + (Gal)3 (Glc)1 (GlcNAc)2 (LFuc)2 (Cer)1 = GDP-L-fucose + VI2Fuc-nLc6
Not balanced or not checked.

The same reaction in each source database:
- BiGG: GDP C10H12N5O11P2 + H+ + (Gal)3 (Glc)1 (GlcNAc)2 (LFuc)2 (Cer)1 = GDP-L-fucose + VI2Fuc-nLc6

Names: Alpha-(1,3)-fucosyltransferase

Source identifiers: BiGG FUT94g_cho
MetaNetX MNXR99754
